# glutathione-disulfide reductase
Class: enzyme
Family: Oxidoreductases
Genes: human GSR; mouse Gsr; rat Gsr

Ligands:
- Approved drug: carmustine (inhibitor, inhibition; pIC50 4.2; PMID 19668867)
- Approved drug: oxiglutatione (inhibitor, inhibition; human)